A biochemical reaction

Equation:
1,4-beta-D-Mannan + (n-1) H2O <=> n D-Mannose

Compounds:
H2O (C00001, H2O)
D-Mannose (C00159, C6H12O6)
1,4-beta-D-Mannan (C02492, (C6H10O5)n)

Substrate-product pairs:
D-Mannose / 1,4-beta-D-Mannan (RC00467)

Pathways:
Fructose and mannose metabolism (map00051)
Metabolic pathways (map01100)

Name of this reaction: beta-D-mannan hydrolases
KEGG reaction R01332

Enzymes:
beta-mannosidase (EC 3.2.1.25)
mannan endo-1,4-beta-mannosidase (EC 3.2.1.78)

Orthologs:
mannan endo-1,4-beta-mannosidase (gmuG, K01218)
mannan endo-1,4-beta-mannosidase (MAN, K19355): Arabidopsis MAN1, MAN2, AT3G10890, AT3G10900, AT3G30540, MAN5, MAN6, MAN7

Comment:
multi-step reaction
endo-hydrolysis (ec 3.2.1.78, see R08612)
exo-hydrolysis (ec 3.2.1.25, see R08614)
